Curated chemical-gene interactions, Comparative Toxicogenomics Database
Organism: organism not stated

Interactions in context:
- the compound binds to and results in decreased activity of HTR1B protein (PMID 16880765, 17452372, 18570192)

Compound: SB 22489G (MeSH C108518)
